Cortical Area Development (SBML model, repository sybila/biodivine-boolean-models)

Publication: PMID 20862356

The cerebral cortex is divided into many functionally distinct areas. The emergence of these areas during neural development is dependent on the expression patterns of several genes. Along the anterior-posterior axis, gradients of Fgf8, Emx2, Pax6, Coup-tfi, and Sp8 play a particularly strong role in specifying areal identity. However, our understanding of the regulatory interactions between these genes that lead to their confinement to particular spatial patterns is currently qualitative and incomplete. We therefore used a computational model of the interactions between these five genes to determine which interactions, and combinations of interactions, occur in networks that reproduce the anterior-posterior expression patterns observed experimentally. The model treats expression levels as Boolean, reflecting the qualitative nature of the expression data currently available. We simulated gene expression patterns created by all possible networks containing the five genes of interest. We found that only of these networks were able to reproduce the experimentally observed expression patterns. These networks all lacked certain interactions and combinations of interactions including auto-regulation and inductive loops. Many higher order combinations of interactions also never appeared in networks that satisfied our criteria for good performance. While there was remarkable diversity in the structure of the networks that perform well, an analysis of the probability of each interaction gave an indication of which interactions are most likely to be present in the gene network regulating cortical area development. We found that in general, repressive interactions are much more likely than inductive ones, but that mutually repressive loops are not critical for correct network functioning. Overall, our model illuminates the design principles of the gene network regulating cortical area development, and makes novel predictions that can be tested experimentally.

Compartments: cytosol

Species
- Emx2: symbol S_1; initial 0; levels 0-1. Empty spiracles homeobox 2 [Homo sapiens (human)]
- Sp8: symbol S_2; initial 0; levels 0-1. Sp8 transcription factor [Homo sapiens (human)]
- Coup_fti: symbol S_3; initial 0; levels 0-1. Nuclear receptor subfamily 2, group F, member 1 [Homo sapiens (human)] UniProt ID :P10589
- Pax6: symbol S_4; initial 0; levels 0-1. Paired box 6 [Homo sapiens(human)]
- Fgf8: symbol S_5; initial 0; levels 0-1. Fibroblast growth factor 8 (mouse) UniProt Accession ID: P37237 Fibroblast growth factor 8 (human) UniProt Accession ID: P55075

Logical rules
- Emx2: level 1 if S_3 = 1 and not (S_5 = 1 or S_2 = 1 or S_4 = 1); otherwise 0
   inputs: Sp8 (inhibits), Coup_fti (activates), Pax6 (inhibits), Fgf8 (inhibits)
   Coup fti activates Emx2 while Fgf8, Pax6 and Sp8 all inactivate Emx2 [1].
- Sp8: level 1 if S_5 = 1 and not (S_1 = 1); otherwise 0
   inputs: Emx2 (inhibits), Fgf8 (activates)
   Fgf8 activates Sp8, while Emx2 inhibits Sp8 and is dominant over Fgf8 [1].
- Coup_fti: level 1 if not (S_5 = 1 or S_2 = 1) or not (S_2 = 1 or S_5 = 1); otherwise 0
   inputs: Sp8 (inhibits), Fgf8 (inhibits)
   Both Fgf8 and Sp8 are inhibitors of Coup fti [1].
- Pax6: level 1 if S_2 = 1 and not (S_1 = 1 or S_3 = 1); otherwise 0
   inputs: Sp8 (activates), Coup_fti (inhibits), Emx2 (inhibits)
   Sp8 activates Pax6. Coup ftI and emx2 inhibit Pax6 and are dominant over sp8 [1].
- Fgf8: level 1 if S_5 = 1 and S_2 = 1 and not (S_1 = 1); otherwise 0
   inputs: Sp8 (activates), Emx2 (inhibits), Fgf8 (activates)